pyrimidine deoxyribonucleotides de novo biosynthesis IV

Organisms with evidence: Homo sapiens, Aquifex aeolicus VF5, Arabidopsis thaliana, Saccharomyces cerevisiae, Escherichia coli str. K-12 substr. MG1655, Thermotoga maritima, Chlamydia trachomatis, Saccharomyces cerevisiae S288C, Methanocaldococcus jannaschii, Lathyrus oleraceus, Mycobacterium tuberculosis H37Rv, Glycine max, Halobacterium salinarum
Source: MetaCyc
The source copy stores no step order; order and directions below are inferred from shared metabolites.

Identifier: PWY-7198
Pathway class: Metabolic Clusters; Pyrimidine Deoxyribonucleotide De Novo Biosynthesis
Expected taxonomic range: Archaea
Key reactions: thymidylate synthase

Reactions in order:
1. H2O + CTP => H+ + phosphate + CDP (EC 3.6.1.15; RXN-12195)
   enzyme: CTP triphosphatase [Homo sapiens], encoded by NTPCR (Q9BSD7)
   enzyme: CTP phosphatase [Aquifex aeolicus], encoded by THEP1 (aq_1292)
   enzyme: CTP triphosphatase, gene not recorded (protein nucleoside-triphosphatase); cofactors: Mn2+, Mg2+; inhibited by ADP (competitive), diphosphate (noncompetitive), sodium fluoride, vanadate
2. CDP + a reduced thioredoxin => dCDP + an oxidized thioredoxin + H2O (EC 1.17.4.1; CDPREDUCT-RXN)
   enzyme: CDP reductase [Arabidopsis thaliana], encoded by RNR1 (At2g21790) + RNR2A (At3g23580); cofactors: binuclear non-heme iron cluster
   enzyme: CDP reductase [Saccharomyces cerevisiae], encoded by RNR2 (YJL026W) + RNR4 (YGR180C) + RNR1 (YER070W), RNR3 (YIL066C)
   enzyme: CDP reductase [Escherichia coli], encoded by nrdA (b2234) + nrdB (b2235); located in cytosol
   enzyme: CDP reductase [Thermotoga maritima], encoded by nrdJ (O33839); cofactors: adenosylcobalamin; activated by dATP, Mg2+, Ca2+
   enzyme: CDP reductase [Homo sapiens], encoded by RRM1 (P23921) + RRM2 (P31350); cofactors: binuclear non-heme iron cluster; located in cytosol
   enzyme: CDP reductase [Chlamydia trachomatis], encoded by nrdB (CT_828) + nrdA (CT_827); activated by L-dithiothreitol, ATP, Mg2+; inhibited by dATP, hydroxyurea
3. ATP + dCDP => ADP + dCTP (EC 2.7.4.6; DCDPKIN-RXN)
   enzyme: dCDP kinase [Escherichia coli], encoded by adk (b0474), ndk (b2518); located in cytosol
   enzyme: dCDP kinase [Saccharomyces cerevisiae], encoded by YNK1 (YKL067W)
   enzyme: dCDP kinase [Homo sapiens], encoded by NME1 (P15531) + NME2 (P22392)
   enzyme: dCDP kinase [Arabidopsis thaliana], encoded by NDPK1 (At4g09320)
4. dCTP + 2 H2O => dUMP + diphosphate + ammonium (EC 3.5.4.30; 3.5.4.30-RXN)
   enzyme: dCTP deaminase [Methanocaldococcus jannaschii], encoded by dcd (MJ0430); cofactors: Mg2+; inhibited by dTTP
5. a 5,10-methylenetetrahydrofolate + dUMP => dTMP + a 7,8-dihydrofolate (EC 2.1.1.45; THYMIDYLATESYN-RXN)
   enzyme: thymidylate synthase [Escherichia coli], encoded by thyA (b2827); cofactors: Mg2+; activated by 2-mercaptoethanol; inhibited by a 5,10-methylenetetrahydrofolate (competitive); located in cytosol
   enzyme: 5,10-methylenetetrahydrofolate:dUMP C-methyltransferase [Pisum sativum], encoded by dhfrts1 (Q8L6F0)
   enzyme: dTMP synthase [Mycobacterium tuberculosis], encoded by thyA (Rv2764c); inhibited by 1843U89, F-dUMP
   enzyme: thymidylate synthase [Glycine max], encoded by DHFR-TS (P51820)
   enzyme: thymidylate synthase [Methanocaldococcus jannaschii], encoded by MJ0757
   enzyme: thymidylate synthase [Homo sapiens], encoded by TYMS (OK/SW-cl.29)
6. ATP + dTMP => ADP + dTDP (EC 2.7.4.12, 2.7.4.13, 2.7.4.9; DTMPKI-RXN)
   enzyme: dTMP kinase [Escherichia coli], encoded by tmk (b1098); cofactors: Mg2+; inhibited by ammonium, 5-iodo-2'-dUMP (competitive), dCTP, ATP, dTTP, K+, dUMP (competitive), Na+; located in cytosol
   enzyme: thymidylate kinase [Homo sapiens], encoded by DTYMK (P23919)
   enzyme: thymidylate kinase [Saccharomyces cerevisiae], encoded by CDC8 (YJR057W)
   enzyme: thymidylate kinase [Arabidopsis thaliana], encoded by TMPK (At5g59440); located in cytosol, mitochondrial lumen
   enzyme: dTMP kinase [Mycobacterium tuberculosis], encoded by tmk (Rv3247c); cofactors: Mg2+; inhibited by 3'-azido-3'-deoxythymidine 5'-phosphate (competitive)
7. ATP + dTDP => ADP + dTTP (EC 2.7.4.6; DTDPKIN-RXN)
   enzyme: dTDP kinase [Escherichia coli], encoded by adk (b0474), ndk (b2518); located in cytosol
   enzyme: dTDP kinase [Homo sapiens], encoded by NME1 (P15531) + NME2 (P22392)
   enzyme: dTDP kinase [Halobacterium salinarum], encoded by ndk (VNG_1160G); cofactors: Mg2+
   enzyme: dTDP kinase [Arabidopsis thaliana], encoded by NDPK1 (At4g09320)
   enzyme: dTDP kinase [Saccharomyces cerevisiae], encoded by YNK1 (YKL067W)

Genes (28): NTPCR, THEP1, RNR1, RNR2A, RNR2, RNR4, nrdA, nrdB, nrdJ, RRM1, RRM2, RNR3, adk, YNK1, ndk, NME1, NME2, NDPK1, dcd, thyA, dhfrts1, DHFR-TS, MJ0757, TYMS, tmk, DTYMK, CDC8, TMPK
